Activation, AhR leads to Decreased, PCK1 expression (control point for glycolysis/gluconeogenesis pathway)
Key event relationship 499, AOP-Wiki
Upstream event: Activation, AhR
Downstream event: Decreased, PCK1 expression (control point for glycolysis/gluconeogenesis pathway)

Part of:
- AhR activation leading to hepatic steatosis (AOP 57)